Collagen degradation (part 1 of 3)

Organism: Homo sapiens
Source: Reactome R-HSA-1442490; GO: collagen catabolic process (GO:0030574)

Collagen fibril diameter and spatial organisation are dependent on the species, tissue type and stage of development (Parry 1988). The lengths of collagen fibrils in mature tissues are largely unknown but in tendon can be measured in millimetres (Craig et al. 1989). Collagen fibrils isolated from adult bovine corneal stroma had ~350 collagen molecules in transverse section, tapering down to three molecules at the growing tip (Holmes & Kadler 2005).
The classical view of collagenases is that they actively unwind the triple helical chain, a process termed molecular tectonics (Overall 2002, Bode & Maskos 2003), before preferentially cleaving the alpha2 chain followed by the remaining chains (Chung et al. 2004). More recently it has been suggested that collagen fibrils exist in an equilibrium between protected and vulnerable states (Stultz 2002, Nerenberg & Stultz 2008). The prototypical triple-helical structure of collagen does not fit into the active site of collagenase MMPs. In addition the scissile bonds are not solvent-exposed and are therefore inaccessible to the collagenase active site (Chung et al. 2004, Stultz 2002). It was realized that collagen must locally unfold into non-triple helical regions to allow collagenolysis. Observations using circular dichroism and differential scanning calorimetry confirm that there is considerable heterogeneity along collagen fibres (Makareeva et al. 2008) allowing access for MMPs at physiological temperatures (Salsas-Escat et al. 2010).
Collagen fibrils with cut chains are unstable and accessible to proteinases that cannot cleave intact collagen strands (Woessner & Nagase 2000, Somerville et al. 2003). Continued degradation leads to the formation of gelatin (Lovejoy et al. 1999). Degradation of collagen types other than I-III is less well characterized but believed to occur in a similar manner.
Metalloproteinases (MMPs) play a major part in the degradation of several extracellular macromolecules including collagens. MMP1 (Welgus et al. 1981), MMP8 (Hasty et al. 1987), and MMP13 (Knauper et al. 1996), sometimes referred to as collagenases I, II and III respectively, are able to initiate the intrahelical cleavage of the major fibril forming collagens I, II and III at neutral pH, and thus thought to define the rate-limiting step in normal tissue remodeling events. All can cleave additional substrates including other collagen subtypes. Collagenases cut collagen alpha chains at a single conserved Gly-Ile/Leu site approximately 3/4 of the molecule's length from the N-terminus (Fields 1991, Chung et al. 2004). The cleavage site is characterised by the motif G(I/L)(A/L); the G-I/L bond is cleaved. In collagen type I this corresponds to G953-I954 in the Uniprot canonical alpha chain sequences (often given as G775-I776 in literature). It is not clear why only this bond is cleaved, as the motif occurs at several other places in the chain. MMP14, a membrane-associated MMP also known as Membrane-type matrix metalloproteinase 1 (MT-MMP1), is able to cleave collagen types I, II and III (Ohuchi et al. 1997).
Evidence (PubMed): 12887053, 8999957, 9818170, 18644377, 12353914, 18073209, 10074939, 15257288, 3282560, 2477190, 3038863, 20394413, 11076937, 1666905, 8576151, 21087458, 12801404, 6270089, 15588825, 12079342

Parent pathway: Degradation of the extracellular matrix

Steps, following the curated links (steps without a link are placed after those that make their inputs), 34 in all:

1. Collagen type VII degradation by MMP1,2,3
Equation: Collagen type VII fibril → Cleaved collagen type VII fibril
Location: extracellular region
Enzyme or catalyst: MMP1,2,3, metalloendopeptidase activity (EC 3.4.24.-)
Type VII collagen is the major collagen component of anchoring fibrils, which are essential for the attachment of the epidermis to the dermis. It is degraded by MMP1 (Seltzer et al. 1989), MMP2 (Seltzer et al. 1989, Sawamura et al. 1991, Karelina et al. 2000) and MMP3 (Sawamura et al. 1991). MMP2 is 3000-fold more active than MMP1 (Seltzer et al. 1989).
Where:
  MMP1,2,3 = any of MMP1(100-469), MMP2(110-660), MMP3(100-477)
Evidence (PubMed): 2537292, 1704217, 10652000
Next: step 26, step 27

2. Collagen type VI degradation by MMP2,9,11
Equation: Collagen type VI fibril → Cleaved collagen type VI fibril
Location: extracellular region
Enzyme or catalyst: MMP2,9,11, metalloendopeptidase activity (EC 3.4.24.-)
Type VI collagen aggregates into distinctive microfibrils known as beaded filaments that form an independent microfibrillar network in virtually all connective tissues except for bone (von der Mark et al. 1984). It plays a role in the maintenance of tissue integrity since it participates in both cell-matrix and matrix-matrix interactions, interacting with many other ECM proteins including fibronectin (Chang et al. 1997), type IV collagen (Kuo et al. 1997), type II collagen, decorin and biglycan (Bidanset et al. 1992). Collagen type VI has been described as a connecting protein (Gelse et al. 2003).
Collagen type VI is resistant to digestion by many MMPs but is cleaved by MMP2 (Myint et al. 1996, Veidal et al. 2011), MMP9 (Veidal et al. 2011) and MMP11 (Motrescu et al. 2008).
Where:
  MMP2,9,11 = any of MMP11, MMP2(110-660), MMP9(107-707)
Evidence (PubMed): 21935455, 18622425, 6432530, 9183676, 14623400, 8862926, 9334230, 1544908
Next: step 26, step 27

3. Collagen type VIII degradation by ELANE
Equation: Collagen type VIII fibril → Cleaved collagen type VIII fibril
Location: extracellular region
Enzyme or catalyst: ELANE, serine-type endopeptidase activity (EC 3.4.21.-)
Collagen type VIII is a short chain, network-forming collagen,thought to play a role in tissue remodeling and repair (Shuttleworth 1997, Weitkamp et al. 1999). There are two alpha chain subtypes, found in a ratio of two alpha-1 to one alpha-2 chains (Mann et al. 1990) in the typical collagen heterotrimer. Studies suggest that type VIII collagen is a major component of the hexagonal lattice seen in Descemet’s membrane (Mann et al. 1990). Mutations in both alpha chains have been associated with Fuchs endothelial corneal dystrophy (FECD), a degenerative disease of the corneal endothelium (Jun et al. 2012).
Collagen type VIII can be degraded by neutrophil elastase (ELANE, ELA2; Kittelberger et al. 1992).
Evidence (PubMed): 22002996, 9438378, 2226849, 10428768, 1515454
Next: step 26, step 27

4. Collagen type XII degradation by MMP12
Equation: Collagen type XII → Cleaved collagen type XII
Location: extracellular region
Enzyme or catalyst: MMP12, metalloendopeptidase activity (EC 3.4.24.-)
Collagen type XII is a member of the fibril-associated collagens with interrupted triple helices (FACIT) group, thought to be bound to the surface of interstitial collagen fibrils (Keene et al.1991). It has only one alpha chain type, with two collagenous (Col1 and Col2) and three noncollagenous domains (NC1-NC3). Whereas the collagenous and the NC1 and NC2 regions are short, the NHE-terminal NC3 is a huge trimeric domain (Yamagata et al. 1991, Wälchli et al. 1993). Collagen XII may enhance the stability of connective tissues by bridging collagen fibrils (Nishiyama et al. 1994, Bader et al. 2009). It may be a stress response molecule, directly influenced by stretch and shear stress. Expression of COL12A1 is directly stimulated by mechanical forces (Flück et al. 2003, Jin et al. 2003, Arai et al. 2008). Expression is predominantly in bone, suggesting involvement of type XII collagen in the regulation of osteoblasts and cell interactions. Transgenic type XII collagen-null mice have skeletal abnormalities. They have decreased bone matrix deposition and delayed maturation. Compared with controls, Col12a knockout osteoblasts are disorganized, being less polarized with disrupted cell-cell interactions, decreased connexin43 expression and impaired gap junction function (Izu et al. 2011).
MMP12 can cleave collagen XII (Didangelos et al. 2011).
Where:
  Collagen type XII = complex of 3 Collagen alpha-1(XII) chains
  Collagen alpha-1(XII) chains = any of 3x4Hyp-3Hyp-GalHyl-COL12A1, 3x4Hyp-3Hyp-5Hyl-COL12A1, 3x4Hyp-3Hyp-GlcGalHyl-COL12A1, 3x4Hyp-3Hyp-COL12A1, 3x4Hyp-GalHyl-COL12A1, 3x4Hyp-5Hyl-COL12A1, 3x4Hyp-GlcGalHyl-COL12A1, 3x4Hyp-COL12A1, GalHyl-COL12A1, 5Hyl-COL12A1, COL12A1, GlcGalHyl-COL12A1
  3x4Hyp-3Hyp-GalHyl-COL12A1: with 3 x (2S,4R)-4-hydroxyproline, (2S,3S)-3-hydroxyproline, O5-galactosyl-L-hydroxylysine
  3x4Hyp-3Hyp-5Hyl-COL12A1: with 3 x (2S,4R)-4-hydroxyproline, (2S,3S)-3-hydroxyproline, (2S,5R)-5-hydroxylysine
  3x4Hyp-3Hyp-GlcGalHyl-COL12A1: with 3 x (2S,4R)-4-hydroxyproline, (2S,3S)-3-hydroxyproline, O5-glucosylgalactosyl-L-hydroxylysine
  3x4Hyp-3Hyp-COL12A1: with 3 x (2S,4R)-4-hydroxyproline, (2S,3S)-3-hydroxyproline
  3x4Hyp-GalHyl-COL12A1: with 3 x (2S,4R)-4-hydroxyproline, O5-galactosyl-L-hydroxylysine
  3x4Hyp-5Hyl-COL12A1: with 3 x (2S,4R)-4-hydroxyproline, (2S,5R)-5-hydroxylysine
  3x4Hyp-GlcGalHyl-COL12A1: with 3 x (2S,4R)-4-hydroxyproline, O5-glucosylgalactosyl-L-hydroxylysine
  3x4Hyp-COL12A1: with 3 x (2S,4R)-4-hydroxyproline
  GalHyl-COL12A1: with O5-galactosyl-L-hydroxylysine
  5Hyl-COL12A1: with (2S,5R)-5-hydroxylysine
  GlcGalHyl-COL12A1: with O5-glucosylgalactosyl-L-hydroxylysine
  Cleaved collagen type XII = complex of 3 Cleaved collagen alpha-1(XII) chains
  Cleaved collagen alpha-1(XII) chains = any of 3x4Hyp-3Hyp-GalHyl-COL12A1(24-?), 3x4Hyp-3Hyp-5Hyl-COL12A1(24-?), 3x4Hyp-3Hyp-GlcGalHyl-COL12A1(24-?), 3x4Hyp-3Hyp-COL12A1(24-?), 3x4Hyp-GalHyl-COL12A1(24-?), 3x4Hyp-5Hyl-COL12A1(24-?), 3x4Hyp-GlcGalHyl-COL12A1(24-?), 3x4Hyp-COL12A1(24-?), GalHyl-COL12A1(24-?), 5Hyl-COL12A1(24-?), COL12A1(24-?), GlcGalHyl-COL12A1(24-?), 3x4Hyp-3Hyp-GalHyl-COL12A1(?-3063), 3x4Hyp-3Hyp-5Hyl-COL12A1(?-3063), 3x4Hyp-3Hyp-GlcGalHyl-COL12A1(?-3063), 3x4Hyp-3Hyp-COL12A1(?-3063), 3x4Hyp-GalHyl-COL12A1(?-3063), 3x4Hyp-5Hyl-COL12A1(?-3063), 3x4Hyp-GlcGalHyl-COL12A1(?-3063), 3x4Hyp-COL12A1(?-3063), GalHyl-COL12A1(?-3063), 5Hyl-COL12A1(?-3063), COL12A1(?-3063), GlcGalHyl-COL12A1(?-3063)
  3x4Hyp-3Hyp-GalHyl-COL12A1(24-?): with 3 x (2S,4R)-4-hydroxyproline, (2S,3S)-3-hydroxyproline, O5-galactosyl-L-hydroxylysine
  3x4Hyp-3Hyp-5Hyl-COL12A1(24-?): with 3 x (2S,4R)-4-hydroxyproline, (2S,3S)-3-hydroxyproline, (2S,5R)-5-hydroxylysine
  3x4Hyp-3Hyp-GlcGalHyl-COL12A1(24-?): with 3 x (2S,4R)-4-hydroxyproline, (2S,3S)-3-hydroxyproline, O5-glucosylgalactosyl-L-hydroxylysine
  3x4Hyp-3Hyp-COL12A1(24-?): with 3 x (2S,4R)-4-hydroxyproline, (2S,3S)-3-hydroxyproline
  3x4Hyp-GalHyl-COL12A1(24-?): with 3 x (2S,4R)-4-hydroxyproline, O5-galactosyl-L-hydroxylysine
  3x4Hyp-5Hyl-COL12A1(24-?): with 3 x (2S,4R)-4-hydroxyproline, (2S,5R)-5-hydroxylysine
  3x4Hyp-GlcGalHyl-COL12A1(24-?): with 3 x (2S,4R)-4-hydroxyproline, O5-glucosylgalactosyl-L-hydroxylysine
  3x4Hyp-COL12A1(24-?): with 3 x (2S,4R)-4-hydroxyproline
  GalHyl-COL12A1(24-?): with O5-galactosyl-L-hydroxylysine
  5Hyl-COL12A1(24-?): with (2S,5R)-5-hydroxylysine
  GlcGalHyl-COL12A1(24-?): with O5-glucosylgalactosyl-L-hydroxylysine
  3x4Hyp-3Hyp-GalHyl-COL12A1(?-3063): with 3 x (2S,4R)-4-hydroxyproline, (2S,3S)-3-hydroxyproline, O5-galactosyl-L-hydroxylysine
  3x4Hyp-3Hyp-5Hyl-COL12A1(?-3063): with 3 x (2S,4R)-4-hydroxyproline, (2S,3S)-3-hydroxyproline, (2S,5R)-5-hydroxylysine
  3x4Hyp-3Hyp-GlcGalHyl-COL12A1(?-3063): with 3 x (2S,4R)-4-hydroxyproline, (2S,3S)-3-hydroxyproline, O5-glucosylgalactosyl-L-hydroxylysine
  3x4Hyp-3Hyp-COL12A1(?-3063): with 3 x (2S,4R)-4-hydroxyproline, (2S,3S)-3-hydroxyproline
  3x4Hyp-GalHyl-COL12A1(?-3063): with 3 x (2S,4R)-4-hydroxyproline, O5-galactosyl-L-hydroxylysine
  3x4Hyp-5Hyl-COL12A1(?-3063): with 3 x (2S,4R)-4-hydroxyproline, (2S,5R)-5-hydroxylysine
  3x4Hyp-GlcGalHyl-COL12A1(?-3063): with 3 x (2S,4R)-4-hydroxyproline, O5-glucosylgalactosyl-L-hydroxylysine
  3x4Hyp-COL12A1(?-3063): with 3 x (2S,4R)-4-hydroxyproline
  GalHyl-COL12A1(?-3063): with O5-galactosyl-L-hydroxylysine
  5Hyl-COL12A1(?-3063): with (2S,5R)-5-hydroxylysine
  GlcGalHyl-COL12A1(?-3063): with O5-glucosylgalactosyl-L-hydroxylysine
Evidence (PubMed): 18983916, 2026656, 7961756, 21593211, 12890494, 1918137, 12581868, 8207089, 18957791, 21670218
Next: step 26, step 27

5. Collagen type XVIII endostatin release
Equation: Collagen type XVIII multimer → Endostatin + Cleaved collagen type XVIII multimer
Location: extracellular region
Enzyme or catalyst: Endostatin-releasing proteases, serine-type endopeptidase activity (EC 3.4.21.-)
Collagen type XVIII is a heparan sulfate proteoglycan associated with the basement membranes of almost all epithelia and endothelia. It has a large C-terminal noncollagenous domain. Mouse knockouts suggest that it may have a role in maintaining the structural integrity of the extracellular matrix (Utriainen et al. 2004).
Proteolytic cleavage of the C-terminal noncollagenous domain by matrix metalloproteinases (Heljasvaara et al. 2005) releases 18 to 38 kDa C-terminal proteolytic fragments, collectively named endostatin. They have anti-angiogenic activity (O'Reilly et al. 1997, Ständker et al. 1997) and suppress primary tumor and metastasis growth in experimental animal models (Ortega & Werb 2002). It is not clear whether this collagen subtype forms supramolecular assemblies (Myllyharju & Kivirikko, 2004) but thought likely, via a similar mechanism to the related collagen XV (Hurskainen et al. 2010).
Endostatin-like fragments are released from collagen type XVIII by MMP 7 (Lin et al. 2001), 3, 9, 12, 13 (Ferreras et al. 2000) and 20 (Heljasvaara et al. 2005). Several cathepsins and elastase can bring about endostatin release (Ferreras et al. 2000, Felbor et al. 2000).
Where:
  Endostatin = any of 3x4Hyp-3Hyp-GalHyl-COL18A1(?-1754), 3x4Hyp-3Hyp-5Hyl-COL18A1(?-1754), 3x4Hyp-3Hyp-GlcGalHyl-COL18A1(?-1754), 3x4Hyp-GalHyl-COL18A1(?-1754), 3x4Hyp-5Hyl-COL18A1(?-1754), 3x4Hyp-GlcGalHyl-COL18A1(?-1754), 3x4Hyp-COL18A1(?-1754), GalHyl-COL18A1(?-1754), 5Hyl-COL18A1(?-1754), COL18A1(?-1754), GlcGalHyl-COL18A1(?-1754), 3x4Hyp-3Hyp-COL18A1(?-1754)
  3x4Hyp-3Hyp-GalHyl-COL18A1(?-1754): with 3 x (2S,4R)-4-hydroxyproline, (2S,3S)-3-hydroxyproline, O5-galactosyl-L-hydroxylysine
  3x4Hyp-3Hyp-5Hyl-COL18A1(?-1754): with 3 x (2S,4R)-4-hydroxyproline, (2S,3S)-3-hydroxyproline, (2S,5R)-5-hydroxylysine
  3x4Hyp-3Hyp-GlcGalHyl-COL18A1(?-1754): with 3 x (2S,4R)-4-hydroxyproline, (2S,3S)-3-hydroxyproline, O5-glucosylgalactosyl-L-hydroxylysine
  3x4Hyp-GalHyl-COL18A1(?-1754): with 3 x (2S,4R)-4-hydroxyproline, O5-galactosyl-L-hydroxylysine
  3x4Hyp-5Hyl-COL18A1(?-1754): with 3 x (2S,4R)-4-hydroxyproline, (2S,5R)-5-hydroxylysine
  3x4Hyp-GlcGalHyl-COL18A1(?-1754): with 3 x (2S,4R)-4-hydroxyproline, O5-glucosylgalactosyl-L-hydroxylysine
  3x4Hyp-COL18A1(?-1754): with 3 x (2S,4R)-4-hydroxyproline
  GalHyl-COL18A1(?-1754): with O5-galactosyl-L-hydroxylysine
  5Hyl-COL18A1(?-1754): with (2S,5R)-5-hydroxylysine
  GlcGalHyl-COL18A1(?-1754): with O5-glucosylgalactosyl-L-hydroxylysine
  3x4Hyp-3Hyp-COL18A1(?-1754): with 3 x (2S,4R)-4-hydroxyproline, (2S,3S)-3-hydroxyproline
  Endostatin-releasing proteases = any of MMP13, MMP3(100-477), MMP7(95-267), MMP9(107-707), MMP20, MMP12, Cathepsin L1, CTSB(80-126), CTSK
  Cathepsin L1 = complex of CTSL(292-333), CTSL(114-288)
Evidence (PubMed): 11119712, 20040604, 12376553, 14698617, 9008168, 10716919, 11581192, 15950618, 9459295, 15254016
Next: step 6

6. Endostatin degradation by cathepsins
Equation: Endostatin → (degraded)
Location: extracellular region
Enzyme or catalyst: Endostatin-degrading cathepsins, serine-type endopeptidase activity
As well as generating endostatin from collagen XVIII, cathepsins L and B quickly degrade it, as do cathepsins D and K. In contrast MMPs that produce endostatin do not cleave it further (Ferreras et al. 2000).
Where:
  Endostatin-degrading cathepsins = any of Cathepsin L1, CTSK, Cathepsin D dimer, Cathepsin B dimer
  Cathepsin D dimer = complex of CTSD(65-161), CTSD(169-412)
  Cathepsin B dimer = complex of CTSB(129-333), CTSB(80-126)
Evidence (PubMed): 11119712

7. Collagen type VIII degradation by MMP1
Equation: Collagen type VIII fibril → Cleaved collagen type VIII fibril
Location: extracellular region
Enzyme or catalyst: MMP1(100-469), metalloendopeptidase activity (EC 3.4.24.-)
Collagen type VIII is a short chain, network-forming collagen,thought to play a role in tissue remodeling and repair (Shuttleworth 1997, Weitkamp et al. 1999). There are two alpha chain subtypes, found in a ratio of two alpha-1 to one alpha-2 chains (Mann et al. 1990) in the typical collagen heterotrimer. Studies suggest that type VIII collagen is a major component of the hexagonal lattice seen in Descemet's membrane (Mann et al. 1990). Mutations in both alpha chains have been associated with Fuchs endothelial corneal dystrophy (FECD), a degenerative disease of the corneal endothelium (Jun et al. 2012).
Collagen type VIII can be degraded by MMP1 (Sage et al. 1983, 1984).
Evidence (PubMed): 22002996, 9438378, 2226849, 6630235, 10428768, 6694361
Next: step 26, step 27

8. Collagen type II degradation by MMP14
Equation: Collagen type II fibril → Cleaved collagen type II fibril
Location: extracellular region
Enzyme or catalyst: MMP14,TMPRSS6 [plasma membrane], metalloendopeptidase activity (EC 3.4.24.-)
The membrane-type MMP MMP14 (MT1-MMP) is a fibrillar collagenase. MMP14 is able to degrade collagen types I, II and III (Ohuchi et al. 1997).
Where:
  MMP14,TMPRSS6 = any of MMP14, TMPRSS6
Evidence (PubMed): 8999957
Next: step 26, step 27

9. Collagen type X degradation by MMP3, 13
Equation: Collagen type X fibril → Cleaved collagen type X fibril
Location: extracellular region
Enzyme or catalyst: MMP3,13, metalloendopeptidase activity (EC 3.4.24.-)
Collagen X forms extended hexagonal networks (Kwan et al. 1991, Jacenko et al. 2001). It's distribution is limited to regions of hypertrophic cartilage destined for degradation during endochondral ossification (Schmid & Conrad 1982). It is also found in areas of surface fibrillation and osteophyte formation during the development of osteoarthritic lesions in articular cartilage (von der Mark et al. 1992). In Timp3 knockout mice type X collagen was observed mostly in areas of articular cartilage that stained strongly for collagen cleavage products, suggesting that deposition of type X collagen might be a damage repair mechanism (Sahebjam et al. 2007). Mutations in the gene COL10A1 are associated with Schmid/Japanese type metaphyseal chondrodysplasia (SMCD) (Warman et al. 1993, Ho et al. 2007, Woelfle et al. 2011).
Type X collagen is degraded by MMP1 (Schmid et al. 1986, Welgus et al. 1990, Cole et al. 1993), MMP2 (Cole et al. 1993, Welgus et al. 1990), MMP3 (Wu et al. 1991), MMP13 (Knauper et al. 1997) and ELANE (neutrophil elastase - Kittelberger et al. 1992).
Where:
  MMP3,13 = any of MMP13, MMP3(100-477)
Evidence (PubMed): 2166034, 8220429, 9065415, 1860888, 8405676, 21360259, 7118949, 17328064, 11733375, 3005323, 1622419, 2005102, 1515454, 17403716
Next: step 26, step 27

10. Collagen type III degradation by MMP15
Equation: Collagen type III fibril → Cleaved collagen type III fibril
Location: extracellular region
Enzyme or catalyst: MMP15 [plasma membrane], metalloendopeptidase activity (EC 3.4.24.-)
The membrane-type MMP MMP15 (MT2-MMP) is a fibrillar collagenase able to degrade collagen type I (Morrison & Overall 2006) and believed able to degrade collagen types II and III (Somerville et al. 2002).
Evidence (PubMed): 16825197, 12801404
Next: step 26, step 27

11. Collagen type XI degradation by MMP1,2,3,9
Equation: Collagen type XI fibril → Cleaved collagen type XI fibril
Location: extracellular region
Enzyme or catalyst: MMP1,2,3,9, metalloendopeptidase activity (EC 3.4.24.-)
Collagen type XI has 3 types of alpha chain. The alpha1(XI) and alpha2(XI) chains are distinct gene products unique to collagen XI, while alpha3(XI) is a hyperglycosylated form of the alpha1 chain for collagen II (Burgeson & Hollister 1979, Morris & Bächinger 1987). Collagen type XI is a fibril-forming collagen found in conjunction with collagens type II and IX in cartilage fibrils (Miller & Gay 1987, Mendler et al. 1989). It is thought to be the structural equivalent of collagen V in connective tissue collagen fibrils. The formation of cartilage collagen fibrils requires collagen XI, suggesting a regulatory function (Li et al. 1995, Wu & Eyre 1995).
Mutations in COL11A1 result in fibrochondrogenesis, a severe, autosomal-recessive, short-limbed skeletal dysplasia (Tompson et al. 2010). Variations in COL11A1, COL11A2 and COL2A1 are associated with the inherited chondrodysplasias Marshall and Stickler syndromes (Annunen et al. 1999).
Collagen type XI is degraded by MMP1 (Eyre et al. 1984), MMP2 (Yu et al. 1990, Smith et al. 1991, Brown et al. 1996), MMP3 (Wu et al. 1991) and MMP9 (Hirose et al. 1992, Pormotabbed et al. 1994).
Where:
  MMP1,2,3,9 = any of MMP1(100-469), MMP2(110-660), MMP3(100-477), MMP9(107-707)
Evidence (PubMed): 21035103, 3112157, 7859283, 8670744, 6322761, 10486316, 465027, 2463256, 8305481, 2173606, 1851245, 1317454, 3306286, 2005102, 7642541
Next: step 26, step 27

12. Collagen type III degradation by MMP10
Equation: Collagen type III fibril → Cleaved collagen type III fibril
Location: extracellular region
Enzyme or catalyst: MMP10, metalloendopeptidase activity (EC 3.4.24.-)
MMP10 (Stromelysin-2) is able to degrade collagen type III (Nicholson et al. 1989).
Evidence (PubMed): 2548603
Next: step 26, step 27

13. Collagen type III degradation by MMP14
Equation: Collagen type III fibril → Cleaved collagen type III fibril
Location: extracellular region
Enzyme or catalyst: MMP14,TMPRSS6 [plasma membrane], metalloendopeptidase activity (EC 3.4.24.-)
The membrane-type MMP MMP14 (MT1-MMP) is a fibrillar collagenase able to degrade collagen types I, II and III (Ohuchi et al. 1997).
Evidence (PubMed): 8999957
Next: step 26, step 27

14. Collagen type II degradation by MMP15
Equation: Collagen type II fibril → Cleaved collagen type II fibril
Location: extracellular region
Enzyme or catalyst: MMP15 [plasma membrane], metalloendopeptidase activity (EC 3.4.24.-)
The membrane-type MMP MMP15 (MT2-MMP) is a fibrillar collagenase. MMP15 is able to degrade collagen type I (Morrison & Overall 2006) and believed able to degrade types II and III (Somerville et al. 2003).
Evidence (PubMed): 16825197, 8999957, 12801404
Next: step 26, step 27

15. Collagen type V degradation by MMP2,9,10
Equation: Collagen V → Cleaved collagen type V fibril
Location: extracellular region
Enzyme or catalyst: MMP2,9,10, metalloendopeptidase activity (EC 3.4.24.-)
Type V collagen is a fibril-forming collagen forming a group with collagen types I, II, III and XI (Gelse et al. 2003). Three different alpha chains exist that can combine in three distinct trimers. Collagen V forms fibrils that are associated with type I and to a lesser extent III collagen, as a minor but critical component of bone matrix, corneal stroma and the interstitial matrix of muscle, liver, lung and placenta (Birk et al. 1988). COL5A1-/- mice have an almost complete lack of collagen fibrils reflecting a central role in fibrillogenesis (Wenstrup et al. 2004). Type V collagen mutation results in a range of connective tissue diseases including Ehlers-Danlos syndrome (EDS), which is a heterogeneous group of disorders characterized by joint hypermobility and skin hyperextensibility, thinness and fragility. These result from mutations in the COL5A1 and COL5A2 genes (Michalickova et al. 1998, Schwarze et al. 2000).
Type V collagen is digested by MMP2 (Murphy et al. 1981, Veidal et al. 2011), MMP10 (Nicholson et al. 1989), and MMP9 (Murphy et al. 1982, Watanabe et al. 1993, Pourmotabbed et al. 1994, Niyibizi et al. 1994, Veidal et al. 2011).
Where:
  MMP2,9,10 = any of MMP10, MMP2(110-660), MMP9(107-707)
Evidence (PubMed): 8037728, 22382088, 3346334, 6285893, 15383546, 8305481, 10796876, 8314909, 7041891, 2548603, 9425231, 14623400
Next: step 26, step 27

16. Collagen type I degradation by MMP1,2,8,13, PRSS2
Equation: Collagen type I fibril → Cleaved collagen type I fibril
Location: extracellular region
Enzyme or catalyst: MMP1,2,8,13, PRSS2, metalloendopeptidase activity (EC 3.4.24.-)
MMP1 (Welgus et al. 1981), MMP8 (Hasty et al. 1987), and MMP13 (Knauper et al. 1996) known in the literature as collagenases I, II and III respectively are able to digest the intrahelical bonds of collagen type I. MMP2, also known as Gelatinase-A, was found to cleave collagen type I fibrils (Aimes & Quigley 1995). Though this was disputed (Seltzre & Eisen 1999) there is a structural explanation for the apparent discrepancies in experimental data (Patterson et al. 2001). In addition trypsin-2 is able to degrade native soluble type I collagen (Moilanen et al. 2003).
Degradation is represented here at a theoretical end point where every alpha strand has been cleaved.
Where:
  MMP1,2,8,13, PRSS2 = any of MMP1(100-469), MMP13, MMP8, MMP2(110-660), PRSS2(24-247)
Evidence (PubMed): 7790374, 3038863, 8576151, 7890717, 6270089, 12731883, 11513874, 15257288, 10383752
Next: step 26, step 27

17. Collagen type II degradation by MMP1,3,8,13,PRSS2
Equation: Collagen type II fibril → Cleaved collagen type II fibril
Location: extracellular region
Enzyme or catalyst: MMP1,3,8,13, PRSS2, serine-type endopeptidase activity (EC 3.4.21.-)
MMP1 (Welgus et al. 1981), MMP8 (Hasty et al. 1987), and MMP13 (Knauper et al. 1996, Mitchell et al. 1996, Billinghurst et al. 1997) known in the literature as collagenases I, II and III respectively are able to digest the intrahelical bonds of collagen type II, cleaving between amino acids Gly975 and Leu976 of the Uniprot canonical sequence. Human trypsin-2 is also capable of cleaving the triple helix of human cartilage collagen type II (Stenman et al. 2005).
Where:
  MMP1,3,8,13, PRSS2 = any of MMP1(100-469), MMP8, MMP13, MMP3(100-477), PRSS2(24-247)
Evidence (PubMed): 3038863, 8576151, 8609233, 16192646, 6270089, 9119997, 2005102
Next: step 26, step 27

18. Collagen type XIV degradation by MMP9,13
Equation: Collagen type XIV → Cleaved collagen type XIV
Location: extracellular region
Enzyme or catalyst: MMP9,13, metalloendopeptidase activity (EC 3.4.24.-)
Collagen type XIV is a member of the fibril-associated collagens with interrupted triple helices (FACIT) family, expressed in most mesenchymal tissues. The non-collagenous domain at the N-terminus of collagen XIV is extremely large, nearly 80% of the entire polypeptide. This domain is composed of eight fibronectin type III repeats, two von Willebrand factor A-like (vWFA) domains and one non-collagenous domain 4 (NC4 domain) related to collagen type IX. Collagen XIV is expressed in most mesenchymal tissues where it appears to interact with collagen type VI, glycosaminoglycans, proteoglycans and matrix receptors (Brown et al. 1993, Imhof & Trueb 1998). It has been implicated as a regulator of fibrillogenesis. Collagen type XIV deficient mice have a grossly normal phenotype but their skin has altered mechanical properties. Tendons were seen to be enlarged at postnatal day 4 though mature tendons appeared normal. Tendons from postnatal day 7 KO mice had reduced strength but by 60 days were comparable with wild-type (Ansorge et al. 2009). Adult Col14a1 mice have defects in ventricular morphogenesis (Tao et al. 2012).
Collagen type XIV is degraded by MMP9 (Sires et al. 1995) and MMP13 (Knauper et al. 1997).
Where:
  Collagen type XIV = complex of 3 Collagen alpha-1(XIV) chains
  Collagen alpha-1(XIV) chains = any of 3x4Hyp-3Hyp-GalHyl-COL14A1, 3x4Hyp-3Hyp-5Hyl-COL14A1, 3x4Hyp-3Hyp-GlcGalHyl-COL14A1, 3x4Hyp-3Hyp-COL14A1, 3x4Hyp-GalHyl-COL14A1, 3x4Hyp-5Hyl-COL14A1, 3x4Hyp-GlcGalHyl-COL14A1, 3x4Hyp-COL14A1, GalHyl-COL14A1, 5Hyl-COL14A1, COL14A1, GlcGalHyl-COL14A1
  3x4Hyp-3Hyp-GalHyl-COL14A1: with 3 x (2S,4R)-4-hydroxyproline, (2S,3S)-3-hydroxyproline, O5-galactosyl-L-hydroxylysine
  3x4Hyp-3Hyp-5Hyl-COL14A1: with 3 x (2S,4R)-4-hydroxyproline, (2S,3S)-3-hydroxyproline, (2S,5R)-5-hydroxylysine
  3x4Hyp-3Hyp-GlcGalHyl-COL14A1: with 3 x (2S,4R)-4-hydroxyproline, (2S,3S)-3-hydroxyproline, O5-glucosylgalactosyl-L-hydroxylysine
  3x4Hyp-3Hyp-COL14A1: with 3 x (2S,4R)-4-hydroxyproline, (2S,3S)-3-hydroxyproline
  3x4Hyp-GalHyl-COL14A1: with 3 x (2S,4R)-4-hydroxyproline, O5-galactosyl-L-hydroxylysine
  3x4Hyp-5Hyl-COL14A1: with 3 x (2S,4R)-4-hydroxyproline, (2S,5R)-5-hydroxylysine
  3x4Hyp-GlcGalHyl-COL14A1: with 3 x (2S,4R)-4-hydroxyproline, O5-glucosylgalactosyl-L-hydroxylysine
  3x4Hyp-COL14A1: with 3 x (2S,4R)-4-hydroxyproline
  GalHyl-COL14A1: with O5-galactosyl-L-hydroxylysine
  5Hyl-COL14A1: with (2S,5R)-5-hydroxylysine
  GlcGalHyl-COL14A1: with O5-glucosylgalactosyl-L-hydroxylysine
  Cleaved collagen type XIV = complex of 3 Cleaved collagen alpha-1(XIV) chains
  Cleaved collagen alpha-1(XIV) chains = any of 3x4Hyp-3Hyp-GalHyl-COL14A1(29-?), 3x4Hyp-3Hyp-5Hyl-COL14A1, 3x4Hyp-3Hyp-GlcGalHyl-COL14A1(29-?), 3x4Hyp-3Hyp-COL14A1(29-?), 3x4Hyp-GalHyl-COL14A1(29-?), 3x4Hyp-5Hyl-COL14A1(29-?), 3x4Hyp-GlcGalHyl-COL14A1(29-?), 3x4Hyp-COL14A1(29-?), GalHyl-COL14A1(29-?), 5Hyl-COL14A1(29-?), COL14A1(29-?), GlcGalHyl-COL14A1(29-?), 3x4Hyp-3Hyp-GalHyl-COL14A1(?-1796), 3x4Hyp-3Hyp-5Hyl-COL14A1(?-1796), 3x4Hyp-3Hyp-GlcGalHyl-COL14A1(?-1796), 3x4Hyp-3Hyp-COL14A1(?-1796), 3x4Hyp-GalHyl-COL14A1(?-1796), 3x4Hyp-5Hyl-COL14A1(?-1796), 3x4Hyp-GlcGalHyl-COL14A1(?-1796), 3x4Hyp-COL14A1(?-1796), GalHyl-COL14A1(?-1796), 5Hyl-COL14A1(?-1796), COL14A1(?-1796), GlcGalHyl-COL14A1(?-1796)
  3x4Hyp-3Hyp-GalHyl-COL14A1(29-?): with 3 x (2S,4R)-4-hydroxyproline, (2S,3S)-3-hydroxyproline, O5-galactosyl-L-hydroxylysine
  3x4Hyp-3Hyp-GlcGalHyl-COL14A1(29-?): with 3 x (2S,4R)-4-hydroxyproline, (2S,3S)-3-hydroxyproline, O5-glucosylgalactosyl-L-hydroxylysine
  3x4Hyp-3Hyp-COL14A1(29-?): with 3 x (2S,4R)-4-hydroxyproline, (2S,3S)-3-hydroxyproline
  3x4Hyp-GalHyl-COL14A1(29-?): with 3 x (2S,4R)-4-hydroxyproline, O5-galactosyl-L-hydroxylysine
  3x4Hyp-5Hyl-COL14A1(29-?): with 3 x (2S,4R)-4-hydroxyproline, (2S,5R)-5-hydroxylysine
  3x4Hyp-GlcGalHyl-COL14A1(29-?): with 3 x (2S,4R)-4-hydroxyproline, O5-glucosylgalactosyl-L-hydroxylysine
  3x4Hyp-COL14A1(29-?): with 3 x (2S,4R)-4-hydroxyproline
  GalHyl-COL14A1(29-?): with O5-galactosyl-L-hydroxylysine
  5Hyl-COL14A1(29-?): with (2S,5R)-5-hydroxylysine
  GlcGalHyl-COL14A1(29-?): with O5-glucosylgalactosyl-L-hydroxylysine
  3x4Hyp-3Hyp-GalHyl-COL14A1(?-1796): with 3 x (2S,4R)-4-hydroxyproline, (2S,3S)-3-hydroxyproline, O5-galactosyl-L-hydroxylysine
  3x4Hyp-3Hyp-5Hyl-COL14A1(?-1796): with 3 x (2S,4R)-4-hydroxyproline, (2S,3S)-3-hydroxyproline, (2S,5R)-5-hydroxylysine
  3x4Hyp-3Hyp-GlcGalHyl-COL14A1(?-1796): with 3 x (2S,4R)-4-hydroxyproline, (2S,3S)-3-hydroxyproline, O5-glucosylgalactosyl-L-hydroxylysine
  3x4Hyp-3Hyp-COL14A1(?-1796): with 3 x (2S,4R)-4-hydroxyproline, (2S,3S)-3-hydroxyproline
  3x4Hyp-GalHyl-COL14A1(?-1796): with 3 x (2S,4R)-4-hydroxyproline, O5-galactosyl-L-hydroxylysine
  3x4Hyp-5Hyl-COL14A1(?-1796): with 3 x (2S,4R)-4-hydroxyproline, (2S,5R)-5-hydroxylysine
  3x4Hyp-GlcGalHyl-COL14A1(?-1796): with 3 x (2S,4R)-4-hydroxyproline, O5-glucosylgalactosyl-L-hydroxylysine
  3x4Hyp-COL14A1(?-1796): with 3 x (2S,4R)-4-hydroxyproline
  GalHyl-COL14A1(?-1796): with O5-galactosyl-L-hydroxylysine
  5Hyl-COL14A1(?-1796): with (2S,5R)-5-hydroxylysine
  GlcGalHyl-COL14A1(?-1796): with O5-glucosylgalactosyl-L-hydroxylysine
  MMP9,13 = any of MMP13, MMP9(107-707)
Evidence (PubMed): 8421066, 7836360, 9827571, 9065415, 19136672
Next: step 26, step 27

19. Collagen type I degradation by MMP15
Equation: Collagen type I fibril → Cleaved collagen type I fibril
Location: extracellular region
Enzyme or catalyst: MMP15 [plasma membrane], metalloendopeptidase activity (EC 3.4.24.-)
The membrane-type MMP MMP15 (MT2-MMP) is a fibrillar collagenase able to degrade collagen type I (Morrison and Overall 2006) and believed able to degrade types II and III (Somerville et al. 2003).
Evidence (PubMed): 16825197, 12801404
Next: step 26, step 27

20. Collagen type IV degradation by MMP2,3,4,9,10,12
Equation: Collagen IV → Cleaved collagen type IV networks
Location: extracellular region
Enzyme or catalyst: MMP2,3,4,9,10,12, metalloendopeptidase activity (EC 3.4.24.-)
Type IV collagen is the most abundant structural basement membrane (BM) component, providing a scaffold for other major BM proteins such as laminin (Charonis et al. 1985, 1986). There are six different genes encoding type IV collagen chains, alpha-1 to alpha-6(IV) with distinct tissue distributions. Three alpha chains fold to form the triple helical unit of collagen IV. Three chain combinations have been identified, alpha-1X2 alpha-2(IV), alpha-3,alpha-4, alpha-5(IV) and alpha-5X2, alpha-6(IV) (Borza et al. 2001). The first is the major form, found in all basement membranes, the other types have more restricted distributions.
Collagen IV forms a lattice network rather than extended fibrils. It can be digested by MMP2 (Liotta et al. 1981, Salo et al. 1983, Bergers et al. 2000, Monaco et al. 2006), MMP3 (Okada et al. 1986, Wilhelm et al. 1987, Bejarano et al. 1988, Nicholson et al. 1989), MMP7 (Miyazaki et al. 1990, Murphy et al. 1991), MMP9 (Moll et al. 1990, Morodomi et al. 1992, Murphy et al. 1991, Watanabe et al. 1993, Bergers et al. 2000), MMP10 (Nicholson et al. 1989) and MMP12 (Chandler et al. 1996).
Where:
  Collagen IV = any of Collagen type IV alpha1.alpha1.alpha2 network, Collagen type IV alpha1.alpha2.alpha5.alpha6 network, Collagen type IV alpha3.alpha4.alpha5 network
  Cleaved collagen type IV networks = any of Cleaved collagen type IV alpha1.alpha1.alpha2 network, Cleaved collagen type IV alpha3.alpha4.alpha5 network, Cleaved collagen type IV alpha1.alpha2.alpha5.alpha6 network
  MMP2,3,4,9,10,12 = any of MMP2(110-660), MMP3(100-477), MMP7(95-267), MMP9(107-707), MMP10, MMP12
Evidence (PubMed): 2430974, 17088321, 2169335, 8314909, 3223920, 2548603, 3997977, 3477804, 3095317, 1649600, 8920930, 11025665, 6298220, 6258630, 2253219, 11375996, 1379048
Next: step 26, step 27

21. Collagen type I degradation by MMP14
Equation: Collagen type I fibril → Cleaved collagen type I fibril
Location: extracellular region
Enzyme or catalyst: MMP14,TMPRSS6 [plasma membrane], metalloendopeptidase activity (EC 3.4.24.-)
The membrane-type MMP MMP14 (MT1-MMP) is a fibrillar collagenase able to degrade collagen types I, II and III (Ohuchi et al. 1997).
Evidence (PubMed): 8999957
Next: step 26, step 27

22. Collagen type XVI degradation by MMP9
Equation: Collagen type XVI → Cleaved tropocollagen type XVI
Location: extracellular region
Enzyme or catalyst: MMP9(107-707), metalloendopeptidase activity (EC 3.4.24.-)
Type XVI collagen is a member of the FACIT collagen family (fibril-associated collagens with interrupted helices). During early mouse development, it occurs in many tissues and is co-distributed with the major fibrillar collagens (Lai & Chu 1996). In skin, collagen XVI preferentially occurs in narrow zones near basement membranes at the dermo-epidermal junction (DEJ) of blood vessels (Grässel et al., 1999). In papillary dermis, the protein unexpectedly does not occur in banded collagen fibrils, but is a component of specialized fibrillin-1-containing microfibrils. However, in cartilage matrix it does not aggregate with fibrillin-1, rather it exists as a discrete population of thin, weakly banded collagen fibrils in association with collagens II and XI (Kassner et al. 2003, 2004). Collagen XVI induces the recruitment of integrins alpha1 beta1 and alpha1 beta 2 into focal adhesion plaques, a principal step in integrin signaling (Eble et al. 2006), allowing cells to affect the architecture of the ECM networks by binding and moving ECM proteins.
Collagen type XVI is cleaved by MMP9 (Sires et al. 1995).
Where:
  Collagen type XVI = complex of 3 Collagen alpha-1(XVI) chains
  Collagen alpha-1(XVI) chains = any of 3x4Hyp-3Hyp-GalHyl-COL16A1, 3x4Hyp-3Hyp-5Hyl-COL16A1, 3x4Hyp-3Hyp-GlcGalHyl-COL16A1, 3x4Hyp-3Hyp-COL16A1, 3x4Hyp-GalHyl-COL16A1, 3x4Hyp-5Hyl-COL16A1, 3x4Hyp-GlcGalHyl-COL16A1, 3x4Hyp-COL16A1, GalHyl-COL16A1, 5Hyl-COL16A1, COL16A1, GlcGalHyl-COL16A1
  3x4Hyp-3Hyp-GalHyl-COL16A1: with 3 x (2S,4R)-4-hydroxyproline, (2S,3S)-3-hydroxyproline, O5-galactosyl-L-hydroxylysine
  3x4Hyp-3Hyp-5Hyl-COL16A1: with 3 x (2S,4R)-4-hydroxyproline, (2S,3S)-3-hydroxyproline, (2S,5R)-5-hydroxylysine
  3x4Hyp-3Hyp-GlcGalHyl-COL16A1: with 3 x (2S,4R)-4-hydroxyproline, (2S,3S)-3-hydroxyproline, O5-glucosylgalactosyl-L-hydroxylysine
  3x4Hyp-3Hyp-COL16A1: with 3 x (2S,4R)-4-hydroxyproline, (2S,3S)-3-hydroxyproline
  3x4Hyp-GalHyl-COL16A1: with 3 x (2S,4R)-4-hydroxyproline, O5-galactosyl-L-hydroxylysine
  3x4Hyp-5Hyl-COL16A1: with 3 x (2S,4R)-4-hydroxyproline, (2S,5R)-5-hydroxylysine
  3x4Hyp-GlcGalHyl-COL16A1: with 3 x (2S,4R)-4-hydroxyproline, O5-glucosylgalactosyl-L-hydroxylysine
  3x4Hyp-COL16A1: with 3 x (2S,4R)-4-hydroxyproline
  GalHyl-COL16A1: with O5-galactosyl-L-hydroxylysine
  5Hyl-COL16A1: with (2S,5R)-5-hydroxylysine
  GlcGalHyl-COL16A1: with O5-glucosylgalactosyl-L-hydroxylysine
  Cleaved tropocollagen type XVI = complex of 3 Cleaved collagen alpha-1(XVI) chains
  Cleaved collagen alpha-1(XVI) chains = any of 3x4Hyp-3Hyp-GalHyl-COL16A1(22-?), 3x4Hyp-3Hyp-5Hyl-COL16A1(22-?), 3x4Hyp-3Hyp-GlcGalHyl-COL16A1(22-?), 3x4Hyp-3Hyp-COL16A1(22-?), 3x4Hyp-GalHyl-COL16A1(22-?), 3x4Hyp-5Hyl-COL16A1(22-?), 3x4Hyp-GlcGalHyl-COL16A1(22-?), GalHyl-COL16A1, 3x4Hyp-COL16A1(22-?), 5Hyl-COL16A1(22-?), COL16A1(22-?), GlcGalHyl-COL16A1(22-?), 3x4Hyp-3Hyp-GalHyl-COL16A1(?-1604), 3x4Hyp-3Hyp-5Hyl-COL16A1(?-1604), 3x4Hyp-3Hyp-GlcGalHyl-COL16A1(?-1604), 3x4Hyp-3Hyp-COL16A1(?-1604), 3x4Hyp-GalHyl-COL16A1(?-1604), 3x4Hyp-5Hyl-COL16A1(?-1604), 3x4Hyp-GlcGalHyl-COL16A1(?-1604), 3x4Hyp-COL16A1(?-1604), GalHyl-COL16A1(?-1604), 5Hyl-COL16A1(?-1604), COL16A1(?-1604), GlcGalHyl-COL16A1(?-1604)
  3x4Hyp-3Hyp-GalHyl-COL16A1(22-?): with 3 x (2S,4R)-4-hydroxyproline, (2S,3S)-3-hydroxyproline, O5-galactosyl-L-hydroxylysine
  3x4Hyp-3Hyp-5Hyl-COL16A1(22-?): with 3 x (2S,4R)-4-hydroxyproline, (2S,3S)-3-hydroxyproline, (2S,5R)-5-hydroxylysine
  3x4Hyp-3Hyp-GlcGalHyl-COL16A1(22-?): with 3 x (2S,4R)-4-hydroxyproline, (2S,3S)-3-hydroxyproline, O5-glucosylgalactosyl-L-hydroxylysine
  3x4Hyp-3Hyp-COL16A1(22-?): with 3 x (2S,4R)-4-hydroxyproline, (2S,3S)-3-hydroxyproline
  3x4Hyp-GalHyl-COL16A1(22-?): with 3 x (2S,4R)-4-hydroxyproline, O5-galactosyl-L-hydroxylysine
  3x4Hyp-5Hyl-COL16A1(22-?): with 3 x (2S,4R)-4-hydroxyproline, (2S,5R)-5-hydroxylysine
  3x4Hyp-GlcGalHyl-COL16A1(22-?): with 3 x (2S,4R)-4-hydroxyproline, O5-glucosylgalactosyl-L-hydroxylysine
  3x4Hyp-COL16A1(22-?): with 3 x (2S,4R)-4-hydroxyproline
  5Hyl-COL16A1(22-?): with (2S,5R)-5-hydroxylysine
  GlcGalHyl-COL16A1(22-?): with O5-glucosylgalactosyl-L-hydroxylysine
  3x4Hyp-3Hyp-GalHyl-COL16A1(?-1604): with 3 x (2S,4R)-4-hydroxyproline, (2S,3S)-3-hydroxyproline, O5-galactosyl-L-hydroxylysine
  3x4Hyp-3Hyp-5Hyl-COL16A1(?-1604): with 3 x (2S,4R)-4-hydroxyproline, (2S,3S)-3-hydroxyproline, (2S,5R)-5-hydroxylysine
  3x4Hyp-3Hyp-GlcGalHyl-COL16A1(?-1604): with 3 x (2S,4R)-4-hydroxyproline, (2S,3S)-3-hydroxyproline, O5-glucosylgalactosyl-L-hydroxylysine
  3x4Hyp-3Hyp-COL16A1(?-1604): with 3 x (2S,4R)-4-hydroxyproline, (2S,3S)-3-hydroxyproline
  3x4Hyp-GalHyl-COL16A1(?-1604): with 3 x (2S,4R)-4-hydroxyproline, O5-galactosyl-L-hydroxylysine
  3x4Hyp-5Hyl-COL16A1(?-1604): with 3 x (2S,4R)-4-hydroxyproline, (2S,5R)-5-hydroxylysine
  3x4Hyp-GlcGalHyl-COL16A1(?-1604): with 3 x (2S,4R)-4-hydroxyproline, O5-glucosylgalactosyl-L-hydroxylysine
  3x4Hyp-COL16A1(?-1604): with 3 x (2S,4R)-4-hydroxyproline
  GalHyl-COL16A1(?-1604): with O5-galactosyl-L-hydroxylysine
  5Hyl-COL16A1(?-1604): with (2S,5R)-5-hydroxylysine
  GlcGalHyl-COL16A1(?-1604): with O5-glucosylgalactosyl-L-hydroxylysine
Evidence (PubMed): 8650669, 15165854, 7836360, 16754661, 10429949, 12782140
Next: step 26, step 27

23. Collagen type III degradation by MMP1,8,9,13
Equation: Collagen type III fibril → Cleaved collagen type III fibril
Location: extracellular region
Enzyme or catalyst: MMP1,8,9,13, metalloendopeptidase activity (EC 3.4.24.-)
MMP1 (Welgus et al. 1981), MMP8 (Hasty et al. 1987), and MMP13 (Knauper et al. 1996, Mitchell et al. 1996), called collagenases I, II and III respectively, are all able to cleave the intrahelical bonds of collagen type III, cleaving between amino acids Gly948 and Ile949 of the Uniprot canonical sequence. MMP9 (Bigg et al. Veidal et al. 2010) and MMP10 (Stromelysin-2) are able to degrade collagen type III (Nicholson et al. 1989).
Where:
  MMP1,8,9,13 = any of MMP1(100-469), MMP13, MMP8, MMP9(107-707)
Evidence (PubMed): 3038863, 8576151, 8609233, 8999957, 17298441, 2548603, 20666994, 6270089, 15257288
Next: step 26, step 27